Galr3 (MGI:MGI:1329003)
Organism: Mus musculus
Type: Gene Ontology causal activity model

Annotated activities:
- Galr3 has galanin receptor activity [GO_REF:0000008]
Other statements:
- Galr3 (located in cilium) [PMID 28154160]
- Galr3 (located in non-motile cilium (part of hypothalamus)) [PMID 24316073]